Automatic matches of the figure's words to Homo sapiens gene names (unchecked): EIF2A, ATF4, ELF5, EIF5, ELF1, EIF1, ELF3

Caption: Mechanisms of initiation of translation. eIF2α-GTP complex binds to (Met)-tRNAi that forms a ternary complex, which associates with 40S ribosomal subunit and combines with eIF1, eIF1A and eIF3 resulting in the creation of pre-initiation complex 43S. This combines with both mRNA and heterotetramer eIF4F. Afterwards, the anticodon of (Met)-tRNAi pairs with the AUG codon of mRNA, which forms the 48S pre-initiation complex. That process requires consumption of energy, since GTP is hydrolysed to GDP. Subsequently, complex eIF2α-GDP and other initiator factors are released. After association of the 60S subunit of the ribosome with the 48S pre-initiation complex, the complete 80S initiation complex is created. Formation of a new ternary complex requires replacement of GDP to GTP by eIF2β. The process is inhibited by phosphorylation of eIF2α by PERK under stress conditions of the ER, which results in attenuation of global protein translation and triggers preferential translation of selected genes such as ATF4.
Paper: The Role of the PERK/eIF2α/ATF4/CHOP Signaling Pathway in Tumor Progression During Endoplasmic Reticulum Stress. W. Rozpędek, et al. Curr Mol Med. ;16(6):533-544. PMC5008685, Fig. (2)
Pathway figure: Mechanisms of initiation of translation
